Pathway figure: Canonical Hedgehog Pathway and Noncanonical GLI Transcription Factor Activation in Cancer
Paper: Canonical Hedgehog Pathway and Noncanonical GLI Transcription Factor Activation in Cancer. Chamey Suchors, et al. Cells. 2022 Aug;11(16):2523. PMC9406872, F1
Possible Homo sapiens genes, matched automatically to the figure's text: SUFU, GLI1, HHIP, PTCH1, GLI3, GSK3B, GLI2, SMO
Possible Mus musculus genes, matched automatically to the figure's text: Sufu, Gli1, Hhip, Ptch1, Gli3, Gsk3b, Gli2, Smo

Caption: A Simplified Schematic of the Canonical Hedgehog Signaling Pathway. (A) Pathway Off. In the absence of a Hh ligand, PTCH inhibits SMO. GLI2 and GLI3, bound to SUFU, traffic to the primary cilia. PKA, CK1, and GSK3β phosphorylate the GLI factors for proteolytic cleavage to their repressor forms, which translocate to the nucleus to inhibit the transcription of Hh pathway target genes. GLI3R (bold) is the major transcriptional suppressor. (B) Pathway On. A Hh ligand binds to PTCH to relieves its inhibition of SMO. With SMO activation, SUFU bound to GLI translocates to the primary cilium. EVC and EVC2 promote SUFU dissociation from GLI factors. GLI2, the primary activating GLI factor, then translocates to the nucleus to initiate transcription of Hh pathway target genes. GLI3 undergoes proteasomal degradation. Created with BioRender.com.
